Curated chemical-gene interactions, Comparative Toxicogenomics Database
Organism: Danio rerio

Interactions in context:
- the compound binds to and results in increased activity of AHR1A protein (PMID 28186253)
- the compound binds to and results in increased activity of AHR1B protein (PMID 28186253)
- the compound binds to and results in increased activity of AHR2 protein (PMID 28186253)

Effects on cell and tissue processes:
- [the compound affects larval behavior] which affects chemosensory behavior (PMID 29094189)
- the compound affects larval behavior (PMID 29094189)
- [the compound affects larval behavior] which affects optomotor response (PMID 29094189)

Compound: 3-nitrodibenzofuran (MeSH C067509)
